Left side:
- butanoate [butyrate] (outside): CHEBI:17968; formula C4H7O2, charge -1; SMILES CCCC(=O)[O-]
- Na(+) [sodium(1+)] (outside): CHEBI:29101; formula Na, charge 1; SMILES [Na+]
Right side:
- butanoate [butyrate] (inside): CHEBI:17968; formula C4H7O2, charge -1; SMILES CCCC(=O)[O-]
- Na(+) [sodium(1+)] (inside): CHEBI:29101; formula Na, charge 1; SMILES [Na+]
Reaction SMILES (left to right): CCCC(=O)[O-].[Na+]>>CCCC(=O)[O-].[Na+]
Status: approved, transport across a membrane, chemically balanced.

Enzymes curated in Swiss-Prot (4 proteins, 4 organisms):
- Danio rerio (Zebrafish) (Brachydanio rerio): slc5a12, Sodium-coupled monocarboxylate transporter 2 (Q7T384; experimental; PMID:17255103)
- Bos taurus (Bovine): SLC5A12, Sodium-coupled monocarboxylate transporter 2 (A7MBD8; by similarity)
- Homo sapiens (Human): SLC5A12, Sodium-coupled monocarboxylate transporter 2 (Q1EHB4; by similarity)
- Mus musculus (Mouse): Slc5a12, Sodium-coupled monocarboxylate transporter 2 (Q49B93; by similarity)

Literature: PMID:17255103

These participants make up RHEA:75803: butanoate(out) + Na(+)(out) = butanoate(in) + Na(+)(in)
Cross-references: Reactome R-HSA-429749.5
